Macrophage M1M2 switch
Atlas of Inflammation Resolution. Organism: Homo sapiens.

Steps:
1. IL4 [secreted] activates IL4 receptor [macrophage] (PMID 10358772, 17476345)
2. IL4 [secreted] may activate IL13 receptor [macrophage] (PMID 10358772, 17476345)
3. IL4 receptor [macrophage] activates PIK3CD [macrophage] (PMID 17476345, 21469115)
4. IL4 receptor [macrophage] activates IRF4 [macrophage] (PMID 25506346)
5. IL4 receptor [macrophage] activates MYC [macrophage] (PMID 25506346)
6. IL4 receptor [macrophage] activates KLF4 [macrophage] (PMID 21670502)
7. IL4 receptor [macrophage] may activate Scavenger receptors (CD36, MSR1) [macrophage] (PMID 22356914)
8. IL4 receptor [macrophage] activates SOCS1 [macrophage] (PMID 21628332)
9. PIK3CD [macrophage] activates STAT6 [macrophage] (PMID 21469115, 17476345)
10. STAT6 [macrophage] activates ARG1 [macrophage] (PMID 11160269)
11. STAT6 [macrophage] activates TFEC [macrophage] (PMID 28238747)
12. STAT6 [macrophage] activates KLF4 [macrophage]
13. ARG1 [macrophage] inhibits L-arginine [macrophage] (PMID 11160269)
14. L-arginine [macrophage] => nitric oxide [macrophage] (PMID 11160269)
15. TFEC [macrophage] activates IL4R [macrophage] (PMID 28238747)
16. KLF4 [macrophage] may activate STAT6 [macrophage] (PMID 21670502)
17. KLF4 [macrophage] activates ZC3H12A [macrophage] (PMID 25934862)
18. ZC3H12A [macrophage] inhibits NFKB [macrophage] (PMID 21670502, 25934862)
19. ZC3H12A [macrophage] may activate DDIT3 [macrophage] (PMID 22356914, 28238747)
20. ZC3H12A [macrophage] may activate reactive oxygen species metabolic process [macrophage] (PMID 25934862)
21. ZC3H12A [macrophage] activates PPARG [macrophage]
22. NFKB [macrophage] activates TNF [secreted] (PMID 17476345, 25506346)
23. NFKB [macrophage] activates IL12 [secreted] (PMID 17476345)
24. NFKB [macrophage] activates Chemokines (CXCL1, CXCL2, CXCL3, CXCL5, CXCL8, CXCL9, CXCL10, CCL2, CCL3, CCL4, CCL5, CCL11, CCL17, CXCL11) [secreted] (PMID 17476345)
25. NFKB [macrophage] activates SOCS3 [macrophage] (PMID 18424750, 25506346)
26. NFKB [macrophage] activates SOCS1 [macrophage] (PMID 18424750, 25506346)
27. NFKB [macrophage] activates HIF1A [macrophage] (PMID 21565532, 22378047)
28. NFKB [macrophage] activates IL6 [secreted] (PMID 25506346)
29. SOCS3 [macrophage] inhibits STAT3 [macrophage] (PMID 18424750)
30. SOCS3 [macrophage] may activate m1 phenotype and behavior [macrophage] (PMID 18424750)
31. STAT3 [macrophage] may activate m2 phenotype and behavior [macrophage] (PMID 25506346)
32. m2 phenotype and behavior [macrophage] inhibits m1 phenotype and behavior [macrophage]
33. m2 phenotype and behavior [macrophage] activates CD163 [macrophage] (PMID 10975989)
34. m2 phenotype and behavior [macrophage] may activate Specialized Proresolving Mediators (RvD5, MaR1, LXA4, LXB4, LXB5, RvE2, PD1) (PMID 27337457)
35. m2 phenotype and behavior [macrophage] activates mannose receptor (MRC1, MRC2) [macrophage]
36. m2 phenotype and behavior [macrophage] activates IL10 [secreted]
37. m2 phenotype and behavior [macrophage] inhibits IL12 [secreted]
38. m2 phenotype and behavior [macrophage] activates macrophage response [macrophage]
39. m1 phenotype and behavior [macrophage] inhibits m2 phenotype and behavior [macrophage]
40. m1 phenotype and behavior [macrophage] may activate CD86 (PMID 21628332)
41. m1 phenotype and behavior [macrophage] may activate MHC II (PMID 21628332)
42. m1 phenotype and behavior [macrophage] may activate Lipid Mediators (PGE2, TXB2, PGF2a) (PMID 27337457)
43. m1 phenotype and behavior [macrophage] activates macrophage response [macrophage]
44. SOCS1 [macrophage] inhibits STAT1 [macrophage] (PMID 22378047)
45. SOCS1 [macrophage] may inhibit IFNG [macrophage] (PMID 21628332)
46. SOCS1 [macrophage] may inhibit LPS [macrophage] (PMID 21628332)
47. SOCS1 [macrophage] may activate NOS2 [macrophage] (PMID 21628332)
48. SOCS1 [macrophage] may inhibit IL6 [secreted] (PMID 21628332)
49. SOCS1 [macrophage] may inhibit IL12B [secreted] (PMID 21628332)
50. SOCS1 [macrophage] inhibits IFNB1 [macrophage] (PMID 25120543)
51. SOCS1 [macrophage] inhibits IFN-α/β receptor [macrophage] (PMID 25120543, 15491990)
52. SOCS1 [macrophage] inhibits NFKB [macrophage] (PMID 25120543, 12433365, 14690596)
53. STAT1 [macrophage] activates SOCS1 [macrophage] (PMID 18424750, 25506346)
54. STAT1 [macrophage] activates SOCS3 [macrophage] (PMID 18424750, 25506346)
55. STAT1 [macrophage] activates CCL5 [secreted] (PMID 22378047)
56. STAT1 [macrophage] activates CXCL9 (PMID 22378047, 25506346)
57. STAT1 [macrophage] activates CXCL10 (PMID 22378047, 25506346)
58. STAT1 [macrophage] activates CXCL11 (PMID 22378047)
59. STAT1 [macrophage] activates NOS2 [macrophage] (PMID 22378047)
60. IFNG [macrophage] activates IFN-γ receptor [macrophage] (PMID 21240265, 22378047)
61. IFN-γ receptor [macrophage] activates STAT1 [macrophage] (PMID 22378047, 9143700)
62. IFN-γ receptor [macrophage] activates IRF5 [macrophage] (PMID 21240265)
63. IRF5 [macrophage] activates IL12 [secreted] (PMID 21240265)
64. IRF5 [macrophage] activates IL23A (PMID 21240265)
65. IRF5 [macrophage] inhibits IL10 [secreted] (PMID 21240265)
66. IRF5 [macrophage] activates IFNG [secreted] (PMID 21240265)
67. LPS [macrophage] activates TLR4 [macrophage] (PMID 11905821)
68. LPS [macrophage] may activate INPP5D [macrophage] (PMID 16226502)
69. TLR4 [macrophage] may activate IKK complex [macrophage] (PMID 15145317)
70. TLR4 [macrophage] may activate IRF3 [macrophage] (PMID 17476345, 25506346)
71. NFKB_p50_p65_IKBA [macrophage] activates NFKBIA [macrophage] (catalysed by IKK complex [macrophage]; PMID 15145317)
72. NFKB_p50_p65_IKBA [macrophage] activates NFKB [macrophage] (catalysed by IKK complex [macrophage]; PMID 15145317)
73. IRF3 [macrophage] activates IFNB1 [macrophage] (PMID 17476345, 25506346)
74. IFNB1 [macrophage] activates IFN-α/β receptor [macrophage] (PMID 17476345, 25506346)
75. IFN-α/β receptor [macrophage] activates STAT1 [macrophage] (PMID 22378047, 25506346)
76. INPP5D [macrophage] inhibits PIK3CD [macrophage] (PMID 21469115)
77. HIF1A [macrophage] activates NOS2 [macrophage] (PMID 22378047)
78. DDIT3 [macrophage] may activate m2 phenotype and behavior [macrophage] (PMID 22356914, 28238747)
79. DDIT3 [macrophage] activates STAT6 [macrophage] (PMID 28238747)
80. reactive oxygen species metabolic process [macrophage] may activate m2 phenotype and behavior [macrophage] (PMID 25934862)
81. PPARG [macrophage] may activate m2 phenotype and behavior [macrophage] (PMID 22356914)
82. IRF4 [macrophage] inhibits IRF5 [macrophage] (PMID 25506346)
83. MYC [macrophage] may activate m2 phenotype and behavior [macrophage] (PMID 25506346)
84. Scavenger receptors (CD36, MSR1) [macrophage] may activate endoplasmic reticulum stress [macrophage] (PMID 22356914)
85. MAPK9 {empty} [macrophage] => MAPK9 {phosphorylated} [macrophage] (catalysed by endoplasmic reticulum stress [macrophage]; PMID 22356914)
86. MAPK9 {phosphorylated} [macrophage] activates PPARG [macrophage] (PMID 25934862, 22356914)
87. IL13 receptor [macrophage] activates PIK3CD [macrophage] (PMID 17476345, 21469115)
88. IL13 [secreted] activates IL13 receptor [macrophage] (PMID 10358772, 17476345)
89. CSF2 [macrophage] activates GM-CSF receptor [macrophage] (PMID 18692472, 25506346)
90. GM-CSF receptor [macrophage] activates IRF5 [macrophage] (PMID 21240265)
91. IL10 [macrophage] activates IL10 receptor [macrophage] (PMID 25506346)
92. IL10 receptor [macrophage] activates STAT3 [macrophage] (PMID 25506346)
93. IL10 receptor [macrophage] activates NFKB_p50_p50 [macrophage] (PMID 25506346)
94. IL10 receptor [macrophage] activates MAF [macrophage] (PMID 25506346)
95. IL10 receptor [macrophage] may activate Scavenger receptors (CD36, MSR1) [macrophage] (PMID 22356914)
96. NFKB_p50_p50 [macrophage] inhibits NFKB [macrophage] (PMID 17476345)
97. MAF [macrophage] activates IL10 [secreted] (PMID 12421951, 25506346)
98. NFKB:STAT1 [cytosol] activates SOCS1 [macrophage] (PMID 18424750, 25506346)
99. PIK3CD:STAT6 [cytosol] activates INPP5D [macrophage] (PMID 21469115)

Genes: IL4, IL12B, IL12A, IFNG, IL13, IL10, IKBKG, IKBKB, CHUK, NFKBIA, TNF, IRF3, IFNB1, IFNAR1, IFNAR2, IFNGR1, IFNGR2, STAT1, SOCS3, HIF1A, NOS2, IRF5, IL23A, CSF2, CSF2RA, CSF2RB, IL10RA, IL10RB, STAT3, MAF, IL2RG, IL13RA1, STAT6, ARG1, MYC, IRF4, KLF4, ZC3H12A, PPARG, DDIT3, TFEC, MAPK9, NFKB1, RELA, SOCS1, PIK3CD, INPP5D, IL6, CXCL1, CXCL2, CXCL3, CXCL5, CXCL8, CXCL9, CXCL10, CCL2, CCL3, CCL4, CCL5, CCL11, CCL17, CXCL11, CD36, MSR1, CD86, MRC1, MRC2

Small molecules and drugs: LPS, L-arginine, nitric oxide, PGE2, TXB2, PGF2a, RvD5, MaR1, LXA4, LXB4, LXB5, RvE2, PD1

Outcomes and processes: endoplasmic reticulum stress, reactive oxygen species metabolic process, macrophage response, m2 phenotype and behavior, m1 phenotype and behavior